A KEGG reference pathway (all organisms)

Reactions
Furfural => 2-Furoate. Reaction R10212: Furfural + H2O + Oxygen <=> 2-Furoate + Hydrogen peroxide. Catalysed by 5-(hydroxymethyl)furfural/furfural oxidase (hmfH, K16873).
2-Furoate => 2-Furoyl-CoA. Reaction R02986: ATP + 2-Furoate + CoA <=> AMP + Diphosphate + 2-Furoyl-CoA [EC 6.2.1.31]. Catalysed by 2-furoate---CoA ligase (hmfD, K16876).
2-Furoyl-CoA => S-(5-Hydroxy-2-furoyl)-CoA. Reaction R02987: 2-Furoyl-CoA + Acceptor + H2O <=> S-(5-Hydroxy-2-furoyl)-CoA + Reduced acceptor [EC 1.3.99.8]. Catalysed by 2-furoyl-CoA dehydrogenase large subunit (hmfA, K16877); 2-furoyl-CoA dehydrogenase FAD binding subunit (hmfB, K16878); 2-furoyl-CoA dehydrogenase 2Fe-2S iron sulfur subunit (hmfC, K16879).
S-(5-Hydroxy-2-furoyl)-CoA => 2-Oxoglutaryl-CoA. Reaction R10211: S-(5-Hydroxy-2-furoyl)-CoA + H2O <=> 2-Oxoglutaryl-CoA [EC 3.1.1.-].
2-Oxoglutaryl-CoA => 2-Oxoglutarate. Reaction R10210: 2-Oxoglutaryl-CoA + H2O <=> 2-Oxoglutarate + CoA. Catalysed by 2-oxoglutaroyl-CoA hydrolase (hmfE, K16880).
Furfural <=> Furfuryl alcohol. Reaction R10217: Furfural + NADH + H+ <=> Furfuryl alcohol + NAD+ [EC 1.1.1.-].
5-Hydroxymethylfurfuryl alcohol <=> 5-Hydroxymethyl-2-furaldehyde. Reaction R10218: 5-Hydroxymethyl-2-furaldehyde + NADH + H+ <=> 5-Hydroxymethylfurfuryl alcohol + NAD+ [EC 1.1.1.-].
5-Hydroxymethyl-2-furaldehyde => 2,5-Furandicarboxylate. Reaction R10858: 5-Hydroxymethyl-2-furaldehyde + 3 Oxygen + 2 H2O <=> 2,5-Furandicarboxylate + 3 Hydrogen peroxide [EC 1.1.3.47]. Catalysed by 5-(hydroxymethyl)furfural/furfural oxidase (hmfH, K16873).
2,5-Furandicarboxylate => 2-Furoate. Reaction R10213: 2,5-Furandicarboxylate <=> 2-Furoate + CO2. Catalysed by 2,5-furandicarboxylate decarboxylase 1 (hmfF, K16874); 2,5-furandicarboxylate decarboxylase 2 (hmfG, K16875).

Name of this pathway: Furfural degradation
KEGG reference pathway map00365
Class: Metabolism > Xenobiotics biodegradation and metabolism

Related pathways
Citrate cycle (TCA cycle) (map00020)

References
Wierckx N et al. Microbial degradation of furanic compounds: biochemistry, genetics, and impact. Appl Microbiol Biotechnol 92:1095-105 (2011) doi:10.1007/s00253-011-3632-5
Koopman F et al. Identification and characterization of the furfural and 5-(hydroxymethyl)furfural degradation pathways of Cupriavidus basilensis HMF14. Proc Natl Acad Sci U S A 107:4919-24 (2010) doi:10.1073/pnas.0913039107
PubMed ids linked to this entry: 20194784, 22031465
